PEAK1 (Homo sapiens): relations recorded in Comparative Toxicogenomics Database
Gene-to-gene relations here were derived automatically, often by joining two papers through a shared chemical. They need not mean that one gene acts on the other.

PEAK1 has its expression controlled by NOG [PMID 27188386]; PPARA [PMID 19710929].
PEAK1 is affected by (-)-epigallocatechin 3-gallate [PMID 22079256]; FR900359 [PMID 37730182]; S-(1,2-dichlorovinyl)-L-cysteine [PMID 35811015]; aflatoxin B1 [PMID 27153756, 30157460]; aristolochic acid A [PMID 33212167]; benzene [PMID 19162166]; benzo[a]pyrene [PMID 27901495]; caffeine [PMID 35688186]; cisplatin [PMID 19561079, 27392435, 27594783]; coumarin [PMID 35688186]; dicrotophos [PMID 28302478]; dorsomorphin [PMID 27188386]; doxorubicin [PMID 29803840]; folic acid [PMID 21867686]; lipopolysaccharide [PMID 35811015]; paracetamol [PMID 29067470, 33387578]; pirinixic acid [PMID 19710929]; potassium chromate [PMID 22079256]; sunitinib [PMID 31533062]; trichostatin A [PMID 24935251]; urethane [PMID 28818685]; valproic acid [PMID 23179753, 24935251, 25979313, 26272509, 27188386].